Organism: Homo sapiens
Source: DisGeNet, disease

Members (2):
- KIF1A, ZNHIT3

Category: Progressive encephalopathy with edema, hypsarrhythmia and optic atrophy syndrome